Left side:
- (R)-lipoate: CHEBI:83088; formula C8H13O2S2, charge -1; SMILES O=C([O-])CCCC[C@@H]1CCSS1
- GTP [GTP(4−)]: CHEBI:37565; formula C10H12N5O14P3, charge -4; SMILES Nc1nc2c(ncn2[C@@H]2O[C@H](COP(=O)([O-])OP(=O)([O-])OP(=O)([O-])[O-])[C@@H](O)[C@H]2O)c(=O)[nH]1
- H(+) [hydron]: CHEBI:15378; formula H, charge 1; SMILES [H+]
Right side:
- (R)-lipoyl-GMP [(R)-lipoyl-GMP(1−)]: CHEBI:86460; formula C18H25N5O9PS2, charge -1; SMILES Nc1nc2c(ncn2[C@@H]2O[C@H](COP(=O)([O-])OC(=O)CCCC[C@@H]3CCSS3)[C@@H](O)[C@H]2O)c(=O)[nH]1
- diphosphate [diphosphate(3−)]: CHEBI:33019; formula HO7P2, charge -3; SMILES O=P([O-])([O-])OP(=O)([O-])O
Reaction SMILES (left to right): O=C([O-])CCCC[C@@H]1CCSS1.NC1=NC2=C(N=CN2[C@@H]2O[C@H](COP(=O)([O-])OP(=O)([O-])OP(=O)([O-])[O-])[C@@H](O)[C@H]2O)C(=O)N1.[H+]>>NC1=NC2=C(N=CN2[C@@H]2O[C@H](COP(=O)([O-])OC(=O)CCCC[C@@H]3CCSS3)[C@@H](O)[C@H]2O)C(=O)N1.O=P([O-])([O-])OP(=O)([O-])O
Status: approved, chemically balanced.

Enzymes curated in Swiss-Prot (3 proteins, 3 organisms):
- Bos taurus (Bovine): ACSM1, Acyl-coenzyme A synthetase ACSM1, mitochondrial (Q9BEA2; physiological direction left-to-right; experimental; PMID:11382754)
- Homo sapiens (Human): ACSM1, Acyl-coenzyme A synthetase ACSM1, mitochondrial (Q08AH1; physiological direction left-to-right; by similarity)
- Mus musculus (Mouse): Acsm1, Acyl-coenzyme A synthetase ACSM1, mitochondrial (Q91VA0; physiological direction left-to-right; by similarity)

Literature: PMID:11382754

These participants make up RHEA:46700: (R)-lipoate + GTP + H(+) = (R)-lipoyl-GMP + diphosphate
